Relations of Homo sapiens Aminochrome o-semiquinone in Recon X, through Pathway Commons
These relations were computed from reaction records, so a cited paper may support only one of the underlying steps.

Aminochrome o-semiquinone is produced from dopaminechrome (enol form).
Aminochrome o-semiquinone is used to produce dopaminechrome (enol form).